Reaction: ADP-D-glycero-beta-D-manno-heptose (MNXM1107947) + diphosphate (MNXM11) = D-glycero-beta-D-manno-heptose 1-phosphate (MNXM1107955) + H(+) (MNXM1) + ATP (MNXM3)
Mass and charge balanced.
Compounds:
- ADP-D-glycero-beta-D-manno-heptose (MNXM1107947; chebi:59967), C17H25N5O16P2, charge -2, SMILES NC1=C2N=CN([C@@H]3O[C@H](COP(=O)([O-])OP(=O)([O-])O[C@@H]4O[C@H]([C@H](O)CO)[C@@H](O)[C@H](O)[C@@H]4O)[C@@H](O)[C@H]3O)C2=NC=N1
- diphosphate (MNXM11; chebi:33019), HO7P2, charge -3, SMILES [H]OP(=O)([O-])OP(=O)([O-])[O-]
- D-glycero-beta-D-manno-heptose 1-phosphate (MNXM1107955; chebi:61593), C7H13O10P, charge -2, SMILES O=P([O-])([O-])O[C@@H]1O[C@H]([C@H](O)CO)[C@@H](O)[C@H](O)[C@@H]1O
- H(+) (MNXM1; mnx:PROTON), H, charge 1, SMILES [H+]
- ATP (MNXM3; chebi:30616), C10H12N5O13P3, charge -4, SMILES NC1=NC=NC2=C1N=CN2[C@@H]1O[C@H](COP(=O)([O-])OP(=O)([O-])OP(=O)([O-])[O-])[C@@H](O)[C@H]1O

The same reaction in each source database:
- KEGG: ATP + D-glycero-beta-D-manno-Heptose 1-phosphate <=> Diphosphate + ADP-D-glycero-beta-D-manno-heptose
- MetaCyc: H+ + D-glycero-beta-D-manno-heptose 1-phosphate + ATP => ADP-D-glycero-beta-D-manno-heptose + diphosphate
- Rhea: D-glycero-beta-D-manno-heptose 1-phosphate + ATP + H(+) = ADP-D-glycero-beta-D-manno-heptose + diphosphate
- ModelSEED: ATP + D-Glycero-D-manno-heptose1-phosphate = PPi + ADP-D-glycero-D-manno-heptose

Names: ATP:D-glycero-beta-D-manno-heptose 1-phosphate adenylyltransferase; D-beta-D-heptose 7-phosphate kinase/D-beta-D-heptose 1-phosphate adenylyltransferase; D-glycero-D-manno-hepose 1-phosphate adenyltransferase; D-glycero-D-manno-hepose1-phosphateadenyltransferase; D-glycero-D-manno-heptose-1beta-phosphate adenylyltransferase; D-glycero-beta-D-manno-heptose 1-phosphate adenylyltransferase; R05644; hldE (gene name); rfaE (gene name); GMHEPAT
EC numbers: 2.7.7.70 (D-glycero-beta-D-manno-heptose 1-phosphate adenylyltransferase)
Source identifiers: KEGG R05644, MetaCyc RXN0-4342, Rhea 27465, ModelSEED rxn03916, ModelSEED rxn13940
MetaNetX MNXR191957
